chloroacetaldehyde
Bos taurus, Comparative Toxicogenomics Database, MeSH C004656

Chloroacetaldehyde results in increased metabolism of protein:
- ALB (PMID 23220588)

Interactions in context:
- Acetylcysteine inhibits the reaction [chloroacetaldehyde results in increased metabolism of ALB protein] (PMID 23220588)
- Glutathione inhibits the reaction [chloroacetaldehyde results in increased metabolism of ALB protein] (PMID 23220588)
- Hydralazine inhibits the reaction [chloroacetaldehyde results in increased metabolism of ALB protein] (PMID 23220588)
- Hydroxylamine inhibits the reaction [chloroacetaldehyde results in increased metabolism of ALB protein] (PMID 23220588)
- Mesna inhibits the reaction [chloroacetaldehyde results in increased metabolism of ALB protein] (PMID 23220588)
- sodium bisulfite inhibits the reaction [chloroacetaldehyde results in increased metabolism of ALB protein] (PMID 23220588)
- sodium borohydride inhibits the reaction [chloroacetaldehyde results in increased metabolism of ALB protein] (PMID 23220588)
